EC 2.3.1.87: aralkylamine N-acetyltransferase

Reaction catalysed:
- a 2-arylethylamine + acetyl-CoA = an N-acetyl-2-arylethylamine + CoA + H(+)
Other names: AANAT; arylalkylamine N-acetyltransferase; melatonin rhythm enzyme; serotonin acetylase; serotonin acetyltransferase; serotonin N-acetyltransferase
Comments:
- Narrow specificity toward 2-arylethylamines, including serotonin (5-hydroxytryptamine), tryptamine, 5-methoxytryptamine and phenylethylamine.
- This is the penultimate enzyme in the production of melatonin (5-methoxy-N-acetyltryptamine) and controls its synthesis (cf. EC 2.1.1.4).
- Differs from EC 2.3.1.5.
Class: Transferases (EC 2.-.-.-) > Acyltransferases (EC 2.3.-.-) > Transferring groups other than amino-acyl groups (EC 2.3.1.-)
Rhea reactions: a 2-arylethylamine + acetyl-CoA = an N-acetyl-2-arylethylamine + CoA + H(+) (RHEA:20497); serotonin + acetyl-CoA = N-acetylserotonin + CoA + H(+) (RHEA:25217)
Pathways recorded on its proteins:
- Aromatic compound metabolism; melatonin biosynthesis; melatonin from serotonin (14)
- Lipid metabolism (1)

Swiss-Prot proteins (18 in 14 organisms):
- Arabidopsis thaliana (Mouse-ear cress): SNAT2 (Q9C666), NSI (Q7X9V3)
- Bos taurus (Bovine): AANAT (O02785)
- Drosophila melanogaster (Fruit fly): AANATL7 (Q9W4Y1), AANATL2 (Q9VMG0), speck (Q94521)
- Gallus gallus (Chicken): AANAT (P79774)
- Homo sapiens (Human): AANAT (Q16613)
- Macaca mulatta (Rhesus macaque): AANAT (O97756)
- Mesocricetus auratus (Golden hamster): AANAT (Q9R0A9)
- Mus musculus (Mouse): Aanat (O88816)
- Oryza sativa subsp. indica (Rice): SNAT1 (A2Y5T7)
- Oryza sativa subsp. japonica (Rice): SNAT1 (Q5KQI6), SNAT2 (Q6Z1Y6)
- Ovis aries (Sheep): AANAT (Q29495)
- Pan troglodytes (Chimpanzee): AANAT (Q5IS55)
- Rattus norvegicus (Rat): Aanat (Q64666)
- Saccharomyces cerevisiae (strain ATCC 204508 / S288c) (Baker's yeast): IAT4 (Q04170)
